Kinetic measurements of one enzymatic reaction
Cavia porcellus: protein-glutamine gamma-glutamyltransferase (EC 2.3.2.13), Q7M0F8. Source: Tissue transglutaminase acylation: Proposed role of conserved active site Tyr and Trp residues revealed by molecular modeling of peptide substrate binding (PMID 15010546).
  - forward direction; tissue liver; rate law Ping Pong (modified); pH 7, 37 °C; Km(Benzyloxycarbonyl-Gln-Ser) 0.0029 ± 0.0006 M, kcat 1.1 s^-1, concentration(Benzyloxycarbonyl-Gln-Ser) 0.00058 to 0.0145 M, kcat/Km(Benzyloxycarbonyl-Gln-Ser) 383.3 M^-1 s^-1

Reaction: N,N-Dimethyl-1,4-phenylenediamine + Benzyloxycarbonyl-Gln-Ser <-> NH3 + Protein N5-alkylglutamine (SABIO-RK)
MetaNetX Reaction: MNXR132976